DICER1
Organism: Homo sapiens
Identifier: Q9UPY3
Protein name: Endoribonuclease Dicer

Regulation collected from pathway and interaction resources:
- TARBP2 (RISC-loading complex subunit TARBP2) activates DICER1 [BioGRID, DIP, DOMINO, HINT, HPRD, IntAct, Lit-BM-17, SIGNOR, SPIKE, Wang; PMID 15973356, 28174252, 19668211, 19820710, 19836333, 16424907, 16142218, 21858095, 23622242, 23661684, 25446899, 25557550, 29706542, 33328224, 19804757, 24778252, 17145710]
- TARDBP (TAR DNA-binding protein 43) activates DICER1 [SIGNOR; PMID 32620127]
- Signalling regulators without a cited paper, each inhibits DICER1: PLEKHM1 [Wang]
- Signalling regulators without a cited paper, each activates DICER1: TP63 [Wang]
- SOX4 (Transcription factor SOX-4) induces transcription of DICER1 [GEREDB, JASPAR, SIGNOR, TRRUST, DoRothEA confidence C; PMID 19147588, 22098624, 22689055]
- GATA1 (Erythroid transcription factor) induces transcription of DICER1 [ExTRI, NTNU.Curated, TRRUST, DoRothEA confidence D; PMID 23426981]
- RELA (Transcription factor p65) induces transcription of DICER1 [GOA; PMID 26435691]
- hsa-miR-103a-3p targets the mRNA of DICER1 [miRTarBase; PMID 20603000, 24828205]
- hsa-miR-107 targets the mRNA of DICER1 [miRTarBase, miRecords; PMID 20603000, 21029372]
- hsa-let-7a targets the mRNA of DICER1 [miRTarBase, miRecords; PMID 18700235]
- hsa-let-7b-5p targets the mRNA of DICER1 [miRTarBase; PMID 32204397]
- hsa-let-7d targets the mRNA of DICER1 [miRTarBase, miRecords; PMID 18700235]
- hsa-miR-125a-3p targets the mRNA of DICER1 [miRTarBase; PMID 33158935]
- hsa-miR-125b targets the mRNA of DICER1 [miRecords; PMID 20194440]
- hsa-miR-130a targets the mRNA of DICER1 [miRTarBase, ncRDeathDB; PMID 22350415]
- hsa-miR-130a-5p targets the mRNA of DICER1 [ncRDeathDB; PMID 22350415]
- hsa-miR-130b-3p targets the mRNA of DICER1 [miRTarBase; PMID 23392577]
- hsa-miR-18a-5p targets the mRNA of DICER1 [miRTarBase; PMID 23097559]
- hsa-miR-192-5p targets the mRNA of DICER1 [miRTarBase; PMID 24223844]
- hsa-miR-195-5p targets the mRNA of DICER1 [miRTarBase; PMID 23671264]
- hsa-miR-221 targets the mRNA of DICER1 [miRTarBase; PMID 21761362]
- hsa-miR-222-3p targets the mRNA of DICER1 [miRTarBase; PMID 21761362]
- hsa-miR-29a-3p targets the mRNA of DICER1 [miRTarBase; PMID 21761362]
- hsa-miR-374a-5p targets the mRNA of DICER1 [miRTarBase; PMID 21274007]
- hsa-miR-3928-3p targets the mRNA of DICER1 [miRTarBase; PMID 22922797]
- hsa-miR-497 targets the mRNA of DICER1 [miRTarBase; PMID 23671264]
- hsa-miR-519a-3p targets the mRNA of DICER1 [miRTarBase; PMID 21274007]
- hsa-miR-581 targets the mRNA of DICER1 [miRTarBase; PMID 24913918]
- hsa-miR-9 targets the mRNA of DICER1 [miRTarBase; PMID 22310293]
- ASncmtRNAs acts on DICER1 [ncRDeathDB; PMID 25100722]
- Binding partners, no direction known: AGO1 [HINT, HPRD, IntAct, SPIKE; PMID 12526743, 17932509, 19716330, 33961781, 17145710]; AGO2 [DIP, HINT, HPRD, IntAct, Lit-BM-17, SPIKE; PMID 19820710, 19955415, 22484317, 23636329, 14749716, 17932509, 19716330, 21858095, 23622242, 23661684, 23741051, 25446899, 26496610, 33961781, 12526743, 16357216, 23143396, 24778252, 17145710]; ALOX5 [HINT, Lit-BM-17; PMID 10051563, 19022417]; PIWIL1 [HPRD, Lit-BM-17, SPIKE; PMID 14749716]; PIWIL2 [HPRD, SPIKE; PMID 12906857]; PIWIL4 [HPRD, SPIKE; PMID 14749716, 17145710]; PRKRA [DOMINO, HINT, HPRD, IntAct, SPIKE; PMID 16424907, 21858095, 23661684, 33961781]

Intercellular roles and location: intracellular